Pathway figure: TRPM2: a multifunctional ion channel for calcium signalling
Paper: TRPM2: a multifunctional ion channel for calcium signalling. Adriana Sumoza-Toledo, et al. J Physiol. 2011 Apr 1;589(Pt 7):1515-1525. PMC3099011, Figure 2

Caption: NAD+ and reactive oxygen species (ROS), including H2O2, accumulate during inflammation and tissue damage. External NAD+ may be converted to ADPR, cADPR and NAADP by the ectoenzymes CD38 and CD157. Extracellular ADPR may then bind to plasma membrane receptors (e.g. P2Y receptors) and increases [Ca2+]i through Ca2+ release from stores via G-proteins and phospholipase C (PLC) activation with subsequent IP3 production. H2O2 may also cross the plasma membrane and mobilize ADPR from mitochondria (both H2O2 and cADPR can synergize with ADPR to activate TRPM2). ADPR is also generated from poly-ADPR during ROS-induced DNA damage through activation of the PARP-1/PARG pathway. Free cytosolic ADPR will act on the NUDT9-H of lysosomal and plasma membrane TRPM2 channels, enabling Ca2+ influx across the plasma membrane and/or release of lysosomal Ca2+, raising the Ca2+ concentration in the cytosol. Ca2+ overload can trigger programmed cell death (apoptosis) and possibly necrosis. Finally, extracellular signals that remain to be identified could potentially induce the production of intracellular free ADPR, which may then gate TRPM2 channels in the lysosome and/or plasma membrane and regulate receptor-mediated signalling.
